Relations of Homo sapiens RSPH1 in Comparative Toxicogenomics Database, through Pathway Commons
Pathway Commons computed the links between genes from records about chemicals. Many just mean that two genes share a chemical or a treatment in the cited papers.

RSPH1 has its expression controlled by INS [PMID 28628672]; NOG [PMID 27188386]; PPARA [PMID 19710929]; TGFB1 [PMID 30165855].
RSPH1 is affected by (+)-catechin [PMID 24763279]; 17beta-estradiol [PMID 30165855]; 2,3,7,8-tetrachlorodibenzodioxine [PMID 20106945, 22298810]; 3-isobutyl-1-methyl-7H-xanthine [PMID 28628672]; CGP 52608 [PMID 28238834]; aflatoxin B1 [PMID 30157460]; all-trans-retinoic acid [PMID 23724009]; benzo[a]pyrene [PMID 27901495]; benzo[e]pyrene [PMID 30157460]; bis(2-ethylhexyl) phthalate [PMID 31163220]; bisphenol F [PMID 28628672]; dexamethasone [PMID 28628672]; dorsomorphin [PMID 27188386]; entinostat [PMID 26272509, 27188386]; indometacin [PMID 28628672]; methapyrilene [PMID 30157460]; nickel atom [PMID 24768652, 25583101]; pirinixic acid [PMID 19710929]; propanal [PMID 26079696]; sodium arsenite [PMID 29361514, 34032870]; valproic acid [PMID 23179753, 28001369, 29154799]; zoledronic acid [PMID 24714768].
RSPH1 is in a complex with RORA.